# Poziotinib
KEGG drug group DG03196

Class:
Antineoplastic
DG01918  Tyrosine kinase inhibitor
DG01917  Receptor tyrosine kinase inhibitor
DG03158  HER2 inhibitor

Members:
D12229  Poziotinib (USAN/INN)
D12230  Poziotinib hydrochloride (USAN)
